Organism: Mycolicibacterium fortuitum (Mycobacterium fortuitum)

Sub-pathway: 7,8-dihydrofolate from 2-amino-4-hydroxy-6-hydroxymethyl-7,8-dihydropteridine diphosphate and 4-aminobenzoate
Step 1 of 2: Dihydropteroate synthase type-1, gene sulI, UniProt Q49184, EC 2.5.1.15
  (7,8-dihydropterin-6-yl)methyl diphosphate + 4-aminobenzoate = 7,8-dihydropteroate + diphosphate [RHEA:19949]
  Cofactors: Mg(2+)

Pathway: tetrahydrofolate biosynthesis (cofactor biosynthesis) in Mycolicibacterium fortuitum (Mycobacterium fortuitum).
